Squalene and cholesterol synthesis in Homo sapiens
Subsystem of Swainston2016 - Reconstruction of human metabolic network (Recon 2.2) (BioModels MODEL1603150001), a genome-scale metabolic model of Homo sapiens. It holds 6 reactions and 7 genes.

1. Desmosterol reductase (DSREDUCr)
   H+ + NADPH(4-) + desmosterol → NADP(3-) + cholesterol  (endoplasmic reticulum)
   Genes: DHCR24 [HGNC:2859]
   Evidence: PMID 12121718, 17015489, 18216769, 6833883
   Note: Enterocytes stand next to liver in endogenous cholesterol synthesis. in rats they provide 25% of bodys cholesterol. the crypt epithelial cells synthesize maximum cholesterol when compared to other parts of the GI tract (PMCID: PMC292609). Reactions till farnesyl pyrophosphate operates in cytosol, however, further steps including squalene synthase operates in E.R (Harpers illustrated Biochemistry (2009) 28th edition, Lange medical publications, chapter 26, page 224-227). all the cholesterol synthesis enzymes have also been found in peroxisomes (PMID: 12121718), no evidence for enterocyte sub-ce

2. Hydroxymethylglutaryl CoA reductase (ir) in cytosol (HMGCOARc)
   2 H+ + 2 NADPH(4-) + (3S)-3-hydroxy-3-methylglutaryl-CoA → 2 NADP(3-) + coenzyme A(4-) + (R)-mevalonate  (cytoplasm)
   Genes: HMGCR [HGNC:5006]
   Evidence: PMID 17015489, 18216769, 6833883
   Note: Enterocytes stand next to liver in endogenous cholesterol synthesis. in rats they provide 25% of bodys cholesterol. the crypt epithelial cells synthesize maximum cholesterol when compared to other parts of the GI tract (PMCID: PMC292609). enzyme is located in E.R. but has catalytic site facing the cytosol (D.S. Sheriff (2004) Medical biochemistry, 1st edition Jaypee brothers Medical publishers pvt ltd page 502).

3. mevalonate kinase (atp) cytosol (MEVK1c)
   ATP(4-) + (R)-mevalonate → ADP(3-) + H+ + (R)-5-phosphonatomevalonate(3-)  (cytoplasm)
   Genes: MVK [HGNC:7530]
   Evidence: PMID 12121718, 17015489, 18216769, 6833883
   Note: Enterocytes stand next to liver in endogenous cholesterol synthesis. in rats they provide 25% of bodys cholesterol. the crypt epithelial cells synthesize maximum cholesterol when compared to other parts of the GI tract (PMCID: PMC292609). Reactions till farnesyl pyrophosphate operates in cytosol, however, further steps including squalene synthase operates in E.R (Harpers illustrated Biochemistry (2009) 28th edition, Lange medical publications, chapter 26, page 224-227). all the cholesterol synthesis enzymes have also been found in peroxisomes (PMID: 12121718), no evidence for enterocyte sub-ce

4. phosphomevalonate kinase, cytosol (PMEVKc)
   ATP(4-) + (R)-5-phosphonatomevalonate(3-) → ADP(3-) + (R)-5-diphosphomevalonic acid  (cytoplasm)
   Genes: PMVK [HGNC:9141]
   Evidence: PMID 12121718, 17015489, 18216769, 6833883
   Note: Enterocytes stand next to liver in endogenous cholesterol synthesis. in rats they provide 25% of bodys cholesterol. the crypt epithelial cells synthesize maximum cholesterol when compared to other parts of the GI tract (PMCID: PMC292609). Reactions till farnesyl pyrophosphate operates in cytosol, however, further steps including squalene synthase operates in E.R (Harpers illustrated Biochemistry (2009) 28th edition, Lange medical publications, chapter 26, page 224-227). all the cholesterol synthesis enzymes have also been found in peroxisomes (PMID: 12121718), no evidence for enterocyte sub-ce

5. diphosphomevalonate decarboxylase, cytosol (DPMVDc)
   ATP(4-) + (R)-5-diphosphomevalonic acid → ADP(3-) + phosphate + CO2 + isopentenyl diphosphate(3-)  (cytoplasm)
   Genes: MVD [HGNC:7529]
   Evidence: PMID 12121718, 17015489, 18216769, 6833883
   Note: Enterocytes stand next to liver in endogenous cholesterol synthesis. in rats they provide 25% of bodys cholesterol. the crypt epithelial cells synthesize maximum cholesterol when compared to other parts of the GI tract (PMCID: PMC292609). Reactions till farnesyl pyrophosphate operates in cytosol, however, further steps including squalene synthase operates in E.R (Harpers illustrated Biochemistry (2009) 28th edition, Lange medical publications, chapter 26, page 224-227). all the cholesterol synthesis enzymes have also been found in peroxisomes (PMID: 12121718), no evidence for enterocyte sub-ce

6. isopentenyl-diphosphate D-isomerase (IPDDI), EC 5.3.3.2
   isopentenyl diphosphate(3-) ⇌ prenyl diphosphate(3-)  (cytoplasm)
   Genes: IDI2 [HGNC:23487] or IDI1 [HGNC:5387]
   Evidence: PMID 12121718, 17015489, 18216769, 6833883
   Note: Enterocytes stand next to liver in endogenous cholesterol synthesis. in rats they provide 25% of bodys cholesterol. the crypt epithelial cells synthesize maximum cholesterol when compared to other parts of the GI tract (PMCID: PMC292609). Reactions till farnesyl pyrophosphate operates in cytosol, however, further steps including squalene synthase operates in E.R (Harpers illustrated Biochemistry (2009) 28th edition, Lange medical publications, chapter 26, page 224-227). all the cholesterol synthesis enzymes have also been found in peroxisomes (PMID: 12121718), no evidence for enterocyte sub-ce

Genes: MVD, DHCR24, HMGCR, IDI2, IDI1, MVK, PMVK